tRNA(Gln) (cpd11911) in ModelSEED biochemistry

formula C10H12N5O3R, charge 0, mass 251.0

KEGG C01640; BiGG trnagln

Formed in:
- 4.2 ATP + 0.05 L-Lysyl-tRNA + 0.13 L-Alanyl-tRNA + 0.07 L-Leucyl-tRNA + 0.03 L-Arginyl-tRNA + 0.04 Gln-tRNA(Gln) + 0.2 Glycyl-tRNA(Gly) + 0.02 L-Methionyl-tRNA + 0.04 L-Seryl-tRNA(Ser) + 0.08 L-Valyl-tRNA(Val) + 0.04 L-Prolyl-tRNA(Pro) + 0.02 L-Tyrosyl-tRNA(Tyr) + 0.04 L-Aspartyl-tRNA(Asp) + 0.04 L-Glutamyl-tRNA-Glu + 0.01 L-Histidyl-tRNA(His) + 0.05 L-Threonyl-tRNA(Thr) + 0.02 L-Cysteinyl-tRNA(Cys) + 0.05 L-Isoleucyl-tRNA(Ile) + 0.04 Asn-tRNA(Asn) + 0.02 L-Phenylalanyl-tRNA(Phe) + 0.01 L-Tryptophanyl-tRNA(Trp) <=> 4.2 ADP + 4.2 Phosphate + 0.0988 Protein + 0.02 tRNA(Tyr) + 0.13 tRNA(Ala) + 0.03 tRNA(Arg) + 0.04 tRNA(Asn) + 0.04 tRNA(Asp) + 0.02 tRNA(Cys) + 0.04 tRNA(Gln) + 0.04 tRNA-Glu + 0.2 tRNA(Gly) + 0.01 tRNA(His) + 0.05 tRNA(Ile) + 0.07 tRNA(Leu) + 0.05 tRNA(Lys) + 0.02 tRNA(Met) + 0.02 tRNA(Phe) + 0.04 tRNA(Pro) + 0.04 tRNA(Ser) + 0.05 tRNA(Thr) + 0.01 tRNA(Trp) + 0.08 tRNA(Val) (rxn12192)
- 19974 H2O + 19944 GTP + 1083 L-Alanyl-tRNA + 777 L-Leucyl-tRNA + 449 L-Arginyl-tRNA + 524 Gln-tRNA(Gln) + 934 Glycyl-tRNA(Gly) + 257 L-Methionyl-tRNA + 598 L-Seryl-tRNA(Ser) + 596 L-Valyl-tRNA(Val) + 436 L-Prolyl-tRNA(Pro) + 253 L-Tyrosyl-tRNA(Tyr) + 660 L-Aspartyl-tRNA(Asp) + 612 L-Glutamyl-tRNA-Glu + 177 L-Histidyl-tRNA(His) + 566 L-Threonyl-tRNA(Thr) + 107 L-Cysteinyl-tRNA(Cys) + 506 L-Isoleucyl-tRNA(Ile) + 507 Asn-tRNA(Asn) + 330 L-Phenylalanyl-tRNA(Phe) + 125 L-Tryptophanyl-tRNA(Trp) + 505 L-Lysine-tRNA (Lys) <=> 19944 Phosphate + 19944 GDP + 28346 H+ + 253 tRNA(Tyr) + 1083 tRNA(Ala) + 449 tRNA(Arg) + 507 tRNA(Asn) + 660 tRNA(Asp) + 107 tRNA(Cys) + 524 tRNA(Gln) + 612 tRNA-Glu + 934 tRNA(Gly) + 177 tRNA(His) + 506 tRNA(Ile) + 777 tRNA(Leu) + 505 tRNA(Lys) + 257 tRNA(Met) + 330 tRNA(Phe) + 436 tRNA(Pro) + 598 tRNA(Ser) + 566 tRNA(Thr) + 125 tRNA(Trp) + 596 tRNA(Val) + protein for shewanella MR-1 (aerobic growth) (rxn13742)
- Gln-tRNA(Gln) <=> tRNA(Gln) + L-Glutamine_biomass (rxn31124)
- Gln-tRNA(Gln) <=> tRNA(Gln) + C00064_biomass (rxn31616)
- Glu-tRNA(Gln) <=> tRNA(Gln) + C00025_biomass (rxn31642)
Consumed in:
- ATP + L-Glutamate + tRNA(Gln) <=> PPi + AMP + Glu-tRNA(Gln) (rxn06436, EC 6.1.1.24)
- ATP + L-Glutamine + tRNA(Gln) <=> PPi + AMP + H+ + Gln-tRNA(Gln) (rxn06437, EC 6.1.1.18)
- ATP + L-Glutamate + tRNA(Gln) <=> PPi + AMP (rxn10536)